Curated chemical-gene interactions, Comparative Toxicogenomics Database
Organism: Bos taurus

The compound results in increased expression of mRNA:
- CYP17A1 (PMID 15625562)

Compound: Adrenocorticotropic Hormone (MeSH D000324)
